Organism: Homo sapiens
Source: HGNC, mainclass

Members (5):
1. ABCG1, ABCG2, ABCG4, ABCG5, ABCG8

Category: ATP binding cassette subfamily G